Reaction: 1,2-dibromoethane:glutathione ethylenetransferase (episulfonium-forming)
KEGG reaction R07113

Equation:
1,2-Dibromoethane + Glutathione + H+ <=> Glutathione episulfonium ion + 2 Hydrobromic acid

Compounds:
Glutathione (C00051, C10H17N3O6S)
H+ (C00080, H)
1,2-Dibromoethane (C11088, C2H4Br2)
Hydrobromic acid (C13645, HBr)
Glutathione episulfonium ion (C14874, C12H20N3O6S)

Substrate-product pairs:
Glutathione / Glutathione episulfonium ion (RC01706)
1,2-Dibromoethane / Glutathione episulfonium ion (RC02940)

Pathways:
Metabolism of xenobiotics by cytochrome P450 (map00980)

Enzymes:
glutathione transferase (EC 2.5.1.18)

Orthologs:
glutathione S-transferase (GST, gst, K00799): human GSTO2, GSTA5, GSTT4, GSTA1, GSTA2, GSTA3, GSTA4, GSTM1, GSTM2, GSTM3, GSTM4, GSTM5, GSTP1, GSTT1, GSTT2, MGST1, MGST2, MGST3, GSTT2B, GSTO1; budding yeast GTT1, URE2; Arabidopsis GSTF7, GSTF6, GSTF5, GSTF4, GSTU18, ERD9, GSTU24, GSTU25, GSTU26, GSTU13, GSTU14, GSTF14, GSTU28, GSTU15, GSTU16, AT1G65820, GSTU12, GSTU11, GSTU10, GSTU23, GSTU22, GSTU21, GSTU20, GSTU19, GSTF3, GSTU7, GSTU6, GSTU5, GSTU4, GSTU3, GSTU2, GSTU1, GSTF9, GSTF10, GSTF8, GSTF11, GSTU8, GSTU27, GSTL2, ATGSTF13, GSTF2, GSTL1, GSTL3, GSTF12, GSTT1, GSTT3, GSTT2, GSTU9; E. coli gstB, gstA, yfcF
prostaglandin-H2 D-isomerase / glutathione transferase (HPGDS, K04097): human HPGDS
glutathione S-transferase kappa 1 (GSTK1, K13299): human GSTK1
glutathione S-transferase P (GSTP, K23790): human GSTP1
